TMEM256 (Homo sapiens): relations recorded in Comparative Toxicogenomics Database
Pathway Commons computed the links between genes from records about chemicals. Many just mean that two genes share a chemical or a treatment in the cited papers.

TMEM256 has its state changed by AQP7 [PMID 11972053, 32406909]; AQP9 [PMID 11972053, 19341753, 32406909]; AS3MT [PMID 28537708, 32406909]; CTSL [PMID 23968587, 32406909]; GSTO1 [PMID 16930657, 32406909]; PNP [PMID 12928150, 19248796, 32406909]; SLCO1B1 [PMID 16479312, 32406909].
TMEM256 is affected by 17beta-estradiol [PMID 23019147, 31614463, 35192832]; Delta(9)-tetrahydrocannabinol [PMID 29691375]; aflatoxin B1 [PMID 20106945, 22100608, 27153756]; arsenite(3-) [PMID 32406909]; atrazine [PMID 22378314]; benzo[a]pyrene [PMID 20106945, 27901495, 32234424]; bisphenol A [PMID 30903817]; butan-1-ol [PMID 29432896]; chloropicrin [PMID 26352163]; cisplatin [PMID 27392435]; copper(II) sulfate [PMID 19549813]; cyclosporin A [PMID 20106945, 25562108]; diazinon [PMID 22964155]; dicrotophos [PMID 28302478]; doxorubicin [PMID 29803840]; niclosamide [PMID 36318118]; paracetamol [PMID 25704631]; rotenone [PMID 29955902]; sodium arsenite [PMID 34032870]; tris(2-butoxyethyl) phosphate [PMID 29024780]; valproic acid [PMID 23179753].
TMEM256 is in a complex with G3BP1.